Glutamate-GRM-GNAI/O signaling pathway
KEGG network element N01879, Homo sapiens
Type: Reference

Definition
Glutamate -> GRM -> (GNAI,GNAO) -| ADCY

Steps
(1) Glutamate (L-Glutamate) activates GRM (GRM2, GRM3, GRM4, GRM6, GRM7, GRM8).
(2) GRM activates (GNAI,GNAO) (((GNAI1, GNAI2, GNAI3), GNAO1)).
(3) (GNAI,GNAO) inhibits ADCY (ADCY1, ADCY2, ADCY3, ADCY4, ADCY5, ADCY6, ADCY7, ADCY8, ADCY9).

Metabolites
L-Glutamate (C00025)

Genes
GRM2; glutamate metabotropic receptor 2 (GeneID 2912)
GRM3; glutamate metabotropic receptor 3 (GeneID 2913)
GRM4; glutamate metabotropic receptor 4 (GeneID 2914)
GRM6; glutamate metabotropic receptor 6 (GeneID 2916)
GRM7; glutamate metabotropic receptor 7 (GeneID 2917)
GRM8; glutamate metabotropic receptor 8 (GeneID 2918)
GNAI1; G protein subunit alpha i1 (GeneID 2770)
GNAI2; G protein subunit alpha i2 (GeneID 2771)
GNAI3; G protein subunit alpha i3 (GeneID 2773)
GNAO1; G protein subunit alpha o1 (GeneID 2775)
ADCY1; adenylate cyclase 1 (GeneID 107)
ADCY2; adenylate cyclase 2 (GeneID 108)
ADCY3; adenylate cyclase 3 (GeneID 109)
ADCY4; adenylate cyclase 4 (GeneID 196883)
ADCY5; adenylate cyclase 5 (GeneID 111)
ADCY6; adenylate cyclase 6 (GeneID 112)
ADCY7; adenylate cyclase 7 (GeneID 113)
ADCY8; adenylate cyclase 8 (GeneID 114)
ADCY9; adenylate cyclase 9 (GeneID 115)

Network maps
Neuroactive ligand signaling (nt06544)

Pathways
Glutamatergic synapse (hsa04724)
Neuroactive ligand signaling (hsa04082)

References
Gass JT and Olive MF. Glutamatergic substrates of drug addiction and alcoholism. Biochem Pharmacol 75:218-65 (2008) PMID:17706608
